A biochemical reaction

[Equation]
Kanamycin C + Oxygen <=> 6'-Oxokanamycin C + Hydrogen peroxide

[Compounds]
* Oxygen (C00007, O2)
* Hydrogen peroxide (C00027, H2O2)
* Kanamycin C (C01823, C18H36N4O11)
* 6'-Oxokanamycin C (C21252, C18H34N4O11)

[Substrate-product pairs]
* Kanamycin C / 6'-Oxokanamycin C (RC00450)

[Pathways]
* Neomycin, kanamycin and gentamicin biosynthesis (map00524)
* Biosynthesis of secondary metabolites (map01110)

This reaction is kanamycin-C:oxygen 6'-oxidoreductase.
KEGG reaction R11268

[Enzymes]
* (EC 1.1.3.-)

[Orthologs]
* paromamine 6'-oxidase / 2'-deamino-2'-hydroxyparomamine 6'-oxidase (kanI, K20566)

[References]
* Park JW et al. Discovery of parallel pathways of kanamycin biosynthesis allows antibiotic manipulation. Nat Chem Biol 7:843-52 (2011) PMID:21983602
